# ANXA1-PIK3CA complex

Organism: Homo sapiens
Source: CORUM
Cell line: MCF7 cells
Purification: mass spectrometry studies of complexes; western blot; affinity technology
Reference: PMID 34591612

Annexin A1 (AnxA1) has an anti-inflammatory effect, and has been proven to have a protective effect on CPB-induced lung injury (PMID: 34951334). PIK3CA and AKT activating mutations and copy-number amplifications are frequently found in many cancer types, indicating that the PI3K/AKT pathway is a key signaling module for cancer cell proliferation. The interaction with of ANXA1 with PIK3CA could cause the anti-inflammatory effect via repression of the PIK3-AKT signalling pathway (PMID: 34591612).

Subunits (2):
- PIK3CA (phosphatidylinositol-4,5-bisphosphate 3-kinase catalytic subunit alpha): Phosphatidylinositol 4,5-bisphosphate 3-kinase catalytic subunit alpha isoform
- ANXA1 (annexin A1): Annexin A1

Functions: phosphatidylinositol 3-kinase catalytic subunit binding; phosphatidylinositol 3-kinase binding; negative regulation of inflammatory response; regulation of phosphatidylinositol 3-kinase/protein kinase B signal transduction
Drugs: Copanlisib inhibits the catalytic activity of all four PI3Kisoforms (P110alpha, P110beta, P110delta, and P110gamma), with the highest selectivity for the PI3Kalpha and PI3Kdelta isoforms. These isoforms are commonly found in malignant B cells, namely chronic lymphocytic lymphoma (CLL) and diffuse large B cell lymphoma (DLBCL) (PMID: 33889376). Alpelisib (BYL719) is an orally bioavailable, small-molecule, alpha-specific PI3K inhibitor that selectively inhibits p110alpha approximately 50 times as strongly as other isoforms. The combination of alpelisib with fulvestrant had synergistic antitumor activity (PMID: 31091374).
